# D-Dopachrome
KEGG compound C15566

Properties
  Formula: C9H7NO4
  Exact mass: 193.0375
  Mol weight: 193.1562

Reactions
  D-Dopachrome <=> 5,6-Dihydroxyindole + CO2 (R07313, EC 4.1.1.84)

Cross-references
  PubChem: 17396558
  ChEBI: 49109
  NIKKAJI: J1.345.807C
